# Lymphangioleiomyomatosis
KEGG disease H00896
Category: Respiratory system disease

Lymphangioleiomyomatosis (LAM) is a rare lung disease, primarily affecting women. Abnormal proliferation of smooth muscle-like cells (LAM cells) within the lung is responsible for cystic destruction of the lung parenchyma and leads to chronic respiratory failure. Another characteristic feature of the disease is the development of fluid-filled lymphatic cystic structures (lymphangioleiomyomas) in the axial lymphatics and of angiomyolipomas in the kidneys. Its presentation is sporadic or associated with tuberous sclerosis complex, a dominant autosomal neurocutaneous syndrome. Both disorders have their origin in mutations of the tuberous sclerosis genes TSC1 and TSC2, which are involved in the regulation of cell signs critical for energy control and cell nutrition processes.

## Genes
  TSC1 (TSC complex subunit 1)
  TSC2 (TSC complex subunit 2)

## Pathways
  mTOR signaling pathway (hsa04150)
  Insulin signaling pathway (hsa04910)

## Networks
  mTOR signaling (nt06522)

## Drugs
  Sirolimus

## Classification
  Human diseases in ICD-11 classification > 12 Diseases of the respiratory system > Respiratory diseases principally affecting the lung interstitium > CB07  Lymphangioleiomyomatosis
  Pathway-based classification of diseases > Signal transduction > nt06522  mTOR signaling

## Cross-references
  ICD-11: CB07
  MeSH: D018192
  OMIM: 606690

## References
  Ansotegui Barrera E et al. Lymphangioleiomyomatosis. Arch Bronconeumol 47:85-93 (2011) doi:10.1016/j.arbres.2010.08.008
  Sato T et al. Mutation analysis of the TSC1 and TSC2 genes in Japanese patients with pulmonary lymphangioleiomyomatosis. J Hum Genet 47:20-8 (2002) PMID:11829138 [TSC1 TSC2]
